SBML model, repository idlip/cg-pipeline: Signaling by Retinoic Acid (part 1 of 2)

Organism: Homo sapiens
Publication: PMID 21529158, PMID 24393720, PMID 21621639, PMID 21718801
Annotated as: Reactome R-HSA-5362517

Vitamin A (retinol) can be metabolised into active retinoid metabolites that function either as a chromophore in vision or in regulating gene expression transcriptionally and post-transcriptionally. Genes regulated by retinoids are essential for reproduction, embryonic development, growth, and multiple processes in the adult, including energy balance, neurogenesis, and the immune response. The retinoid used as a cofactor in the visual cycle is 11-cis-retinal (11cRAL). The non-visual cycle effects of retinol are mediated by retinoic acid (RA), generated by two-step conversion from retinol (Napoli 2012). All-trans-retinoic acid (atRA) is the major activated metabolite of retinol. An isomer, 9-cis-retinoic acid (9cRA) has biological activity, but has not been detected in vivo, except in the pancreas. An alternative route involves BCO1 cleavage of carotenoids into retinal, which is then reduced into retinol in the intestine (Harrison 2012). The two isomers of RA serve as ligands for retinoic acid receptors (RAR) that regulate gene expression. (Das et al. 2014). RA is catabolised to oxidised metabolites such as 4-hydroxy-, 18-hydroxy- or 4-oxo-RA by CYP family enzymes, these metabolites then becoming substrates for Phase II conjugation enzymes (Ross and Zolfaghari 2011).

Compartments: cytosol GO:0005829; nucleoplasm GO:0005654; endoplasmic reticulum membrane GO:0005789; mitochondrial matrix GO:0005759; mitochondrial intermembrane space GO:0005758; mitochondrial inner membrane GO:0005743

Species
- H+ [cytosol]: symbol species_70106; CHEBI:15378; Reactome R-ALL-70106. Derived from a Reactome SimpleEntity. This is a small compound
- 11cRAL [cytosol]: symbol species_32737; CHEBI:16066; Reactome R-ALL-32737. Derived from a Reactome SimpleEntity. This is a small compound
- RAR:RXR:acitretin [nucleoplasm]: symbol species_9009787; Reactome R-HSA-9009787; UniProt P13631 RARG; UniProt P48443 RXRG; UniProt P28702 RXRB; UniProt P19793 RXRA; UniProt P10826 RARB; UniProt P10276 RARA; Reactome R-MMU-9009787. Derived from a Reactome Complex. Here is Reactomes nested structure for this complex: (P13631, P48443, 7598, P28702, P19793, P10826, P10276). Reactome uses a nested structure for complexes, which cannot be fully represented in SBML Level 3 Version 1 core
- RXRA:PPARD:atRA [nucleoplasm]: symbol species_5634107; Reactome R-HSA-5634107; UniProt Q03181 PPARD; UniProt P19793 RXRA; CHEBI:15367; Reactome R-MMU-5634107; Reactome R-RNO-5634107; Reactome R-CFA-5634107; Reactome R-BTA-5634107. Derived from a Reactome Complex. Here is Reactomes nested structure for this complex: (Q03181, P19793, 15367). Reactome uses a nested structure for complexes, which cannot be fully represented in SBML Level 3 Version 1 core
- CYP26C1 [endoplasmic reticulum membrane]: symbol species_211025; UniProt Q6V0L0 CYP26C1; Reactome R-HSA-211025; Reactome R-MMU-211025; Reactome R-RNO-211025; Reactome R-CFA-211025; Reactome R-BTA-211025; Reactome R-SSC-211025; Reactome R-DRE-211025. Derived from a Reactome EntityWithAccessionedSequence. This is a protein
- PDH complex [mitochondrial matrix]: symbol species_70070; Reactome R-HSA-70070; UniProt P10515 DLAT; UniProt P11177 PDHB; UniProt P29803 PDHA2; CHEBI:29103; CHEBI:57692; UniProt P09622 DLD; CHEBI:18420. Derived from a Reactome Complex. Here is Reactomes nested structure for this complex: (60xP10515, 44xP11177, 44xP29803, 44x29103, 12x57692, 12xP09622, 44x18420, 12xO00330, 44x58937, 44xP08559). Reactome uses a nested structure for complexes, which cannot be fully represented in SBML Level 3 Version 1 core
- atROL [cytosol]: symbol species_975599; CHEBI:17336; Reactome R-ALL-975599. Derived from a Reactome SimpleEntity. This is a small compound
- ATP [mitochondrial matrix]: symbol species_113593; CHEBI:30616; Reactome R-ALL-113593. Derived from a Reactome SimpleEntity. This is a small compound
- ADH1A,1C,4 dimers [cytosol]: symbol species_5362706; Reactome R-HSA-5362706; UniProt P07327 ADH1A; UniProt P00326 ADH1C; UniProt P08319 ADH4; CHEBI:29105; Reactome R-MMU-5362706; Reactome R-RNO-5362706; Reactome R-CFA-449883. Derived from a Reactome DefinedSet. This is a list of alternative entities, any of which can perform the given function
- H+ [mitochondrial intermembrane space]: symbol species_163953; CHEBI:15378; Reactome R-ALL-163953. Derived from a Reactome SimpleEntity. This is a small compound
- FABP5:atRA [nucleoplasm]: symbol species_5622128; Reactome R-HSA-5622128; UniProt Q01469 FABP5; CHEBI:15367; Reactome R-MMU-5622128; Reactome R-RNO-5622128; Reactome R-CFA-5622128; Reactome R-BTA-5622128; Reactome R-SSC-5622128. Derived from a Reactome Complex. Here is Reactomes nested structure for this complex: (Q01469, 15367). Reactome uses a nested structure for complexes, which cannot be fully represented in SBML Level 3 Version 1 core
- CYP26A1,B1,C1 [endoplasmic reticulum membrane]: symbol species_5362528; Reactome R-HSA-5362528; UniProt Q6V0L0 CYP26C1; UniProt O43174 CYP26A1; UniProt Q9NR63 CYP26B1; Reactome R-MMU-5362528; Reactome R-RNO-5362528; Reactome R-CFA-5362528; Reactome R-BTA-5362528. Derived from a Reactome DefinedSet. This is a list of alternative entities, any of which can perform the given function
- SUMO-K102-CRABP2 [cytosol]: symbol species_5334798; UniProt P29373 CRABP2; Reactome R-HSA-5334798; Reactome R-MMU-5334798; Reactome R-RNO-5334798; Reactome R-CFA-5334798; Reactome R-BTA-5334798; Reactome R-SSC-5334798; Reactome R-DRE-5334798. Derived from a Reactome EntityWithAccessionedSequence. This is a protein
- RDH10,16,DHRS9,RDHE2 [endoplasmic reticulum membrane]: symbol species_5615661; Reactome R-HSA-5615661; UniProt Q9BPW9 DHRS9; UniProt Q8IZV5 RDH10; UniProt Q8N3Y7 SDR16C5; UniProt O75452 RDH16; Reactome R-MMU-5615661; Reactome R-RNO-5615661; Reactome R-CFA-5615661. Derived from a Reactome DefinedSet. This is a list of alternative entities, any of which can perform the given function
- RAR:RXR [nucleoplasm]: symbol species_5334826; Reactome R-HSA-5334826; UniProt P13631 RARG; UniProt P48443 RXRG; UniProt P28702 RXRB; UniProt P19793 RXRA; UniProt P10826 RARB; UniProt P10276 RARA; Reactome R-MMU-5334826. Derived from a Reactome DefinedSet. This is a list of alternative entities, any of which can perform the given function
- FABP5 [cytosol]: symbol species_5216081; UniProt Q01469 FABP5; Reactome R-HSA-5216081; Reactome R-MMU-5216081; Reactome R-RNO-5216081; Reactome R-CFA-5216081; Reactome R-BTA-5216081; Reactome R-SSC-5216081; Reactome R-XTR-5216081. Derived from a Reactome EntityWithAccessionedSequence. This is a protein
- NADPH [cytosol]: symbol species_29364; CHEBI:57783; Reactome R-ALL-29364. Derived from a Reactome SimpleEntity. This is a small compound
- PDK isozyme dimers [mitochondrial matrix]: symbol species_203947; Reactome R-HSA-203947; UniProt Q15119 PDK2; UniProt Q15120 PDK3; UniProt Q16654 PDK4; UniProt Q15118 PDK1; Reactome R-MMU-203947; Reactome R-RNO-203947; Reactome R-CFA-203947. Derived from a Reactome DefinedSet. This is a list of alternative entities, any of which can perform the given function
- O2 [cytosol]: symbol species_29368; CHEBI:15379; Reactome R-ALL-29368. Derived from a Reactome SimpleEntity. This is a small compound
- 4OH-atRA [cytosol]: symbol species_5362521; CHEBI:63795; Reactome R-ALL-5362521. Derived from a Reactome SimpleEntity. This is a small compound
- ALDH1A1,2,3 tetramers [cytosol]: symbol species_5362725; Reactome R-HSA-5362725; UniProt O94788 ALDH1A2; UniProt P47895 ALDH1A3; UniProt P00352 ALDH1A1; Reactome R-MMU-5362725; Reactome R-RNO-5362725; Reactome R-CFA-5362725; Reactome R-BTA-5362725. Derived from a Reactome DefinedSet. This is a list of alternative entities, any of which can perform the given function
- RXRA:PPARD [nucleoplasm]: symbol species_5422941; Reactome R-HSA-5422941; UniProt Q03181 PPARD; UniProt P19793 RXRA; Reactome R-MMU-5422941; Reactome R-RNO-5422941; Reactome R-CFA-5422941; Reactome R-BTA-5422941; Reactome R-SSC-5422941. Derived from a Reactome Complex. Here is Reactomes nested structure for this complex: (Q03181, P19793). Reactome uses a nested structure for complexes, which cannot be fully represented in SBML Level 3 Version 1 core
- NADP+ [mitochondrial intermembrane space]: symbol species_5623650; CHEBI:18009; Reactome R-ALL-5623650. Derived from a Reactome SimpleEntity. This is a small compound
- ADP [mitochondrial matrix]: symbol species_113581; CHEBI:456216; Reactome R-ALL-113581. Derived from a Reactome SimpleEntity. This is a small compound
- atRA:RAR:RXR [nucleoplasm]: symbol species_5622126; Reactome R-HSA-5622126; UniProt P13631 RARG; UniProt P48443 RXRG; UniProt P28702 RXRB; UniProt P19793 RXRA; UniProt P10826 RARB; CHEBI:15367; UniProt P10276 RARA. Derived from a Reactome Complex. Here is Reactomes nested structure for this complex: (P13631, P48443, P28702, P19793, P10826, 15367, P10276). Reactome uses a nested structure for complexes, which cannot be fully represented in SBML Level 3 Version 1 core
- AKR1C3 [cytosol]: symbol species_2142714; UniProt P42330 AKR1C3; Reactome R-HSA-2142714; Reactome R-MMU-192142; Reactome R-MMU-2855253; Reactome R-MMU-2855253-2; Reactome R-MMU-2855253-3; Reactome R-RNO-192142; Reactome R-RNO-2855253. Derived from a Reactome EntityWithAccessionedSequence. This is a protein
- atRAL [cytosol]: symbol species_975622; CHEBI:17898; Reactome R-ALL-975622. Derived from a Reactome SimpleEntity. This is a small compound
- NAD+ [cytosol]: symbol species_29360; CHEBI:57540; Reactome R-ALL-29360. Derived from a Reactome SimpleEntity. This is a small compound
- SUMO-K102-CRABP2:atRA [nucleoplasm]: symbol species_5622130; Reactome R-HSA-5622130; UniProt P29373 CRABP2; CHEBI:15367; Reactome R-MMU-5622130; Reactome R-RNO-5622130; Reactome R-CFA-5622130; Reactome R-BTA-5622130; Reactome R-SSC-5622130. Derived from a Reactome Complex. Here is Reactomes nested structure for this complex: (P29373, 15367). Reactome uses a nested structure for complexes, which cannot be fully represented in SBML Level 3 Version 1 core
- SUMO-CRABP2:atRA:RAR:RXR [nucleoplasm]: symbol species_5634105; Reactome R-HSA-5634105; UniProt P13631 RARG; UniProt P48443 RXRG; UniProt P28702 RXRB; UniProt P19793 RXRA; UniProt P29373 CRABP2; UniProt P10826 RARB; CHEBI:15367. Derived from a Reactome Complex. Here is Reactomes nested structure for this complex: (P13631, P48443, P28702, P19793, P29373, P10826, 15367, P10276). Reactome uses a nested structure for complexes, which cannot be fully represented in SBML Level 3 Version 1 core
- atROL [mitochondrial intermembrane space]: symbol species_5623649; CHEBI:17336; Reactome R-ALL-5623649. Derived from a Reactome SimpleEntity. This is a small compound
- Ac-CoA [mitochondrial matrix]: symbol species_113559; CHEBI:57288; Reactome R-ALL-113559. Derived from a Reactome SimpleEntity. This is a small compound
- SUMO-CRABP1:atRA [cytosol]: symbol species_5622116; Reactome R-HSA-5622116; CHEBI:15367; UniProt P29762 CRABP1; Reactome R-MMU-5622116; Reactome R-RNO-5622116; Reactome R-CFA-5622116; Reactome R-BTA-5622116; Reactome R-SSC-5622116. Derived from a Reactome Complex. Here is Reactomes nested structure for this complex: (15367, P29762). Reactome uses a nested structure for complexes, which cannot be fully represented in SBML Level 3 Version 1 core
- atRA [cytosol]: symbol species_5334816; CHEBI:15367; Reactome R-ALL-5334816. Derived from a Reactome SimpleEntity. This is a small compound
- SUMO-K-CRABP1 [cytosol]: symbol species_5334807; UniProt P29762 CRABP1; Reactome R-HSA-5334807; Reactome R-MMU-5334807; Reactome R-RNO-5334807; Reactome R-CFA-5334807; Reactome R-BTA-5334807; Reactome R-SSC-5334807; Reactome R-DRE-5334807. Derived from a Reactome EntityWithAccessionedSequence. This is a protein
- FABP5:atRA [cytosol]: symbol species_5633258; Reactome R-HSA-5633258; UniProt Q01469 FABP5; CHEBI:15367; Reactome R-MMU-5633258; Reactome R-RNO-5633258; Reactome R-CFA-5633258; Reactome R-BTA-5633258; Reactome R-SSC-5633258. Derived from a Reactome Complex. Here is Reactomes nested structure for this complex: (Q01469, 15367). Reactome uses a nested structure for complexes, which cannot be fully represented in SBML Level 3 Version 1 core
- H+ [mitochondrial matrix]: symbol species_113529; CHEBI:15378; Reactome R-ALL-113529. Derived from a Reactome SimpleEntity. This is a small compound
- H2O [cytosol]: symbol species_29356; CHEBI:15377; Reactome R-ALL-29356. Derived from a Reactome SimpleEntity. This is a small compound
- 11cROL [cytosol]: symbol species_30927; CHEBI:16302; Reactome R-ALL-30927. Derived from a Reactome SimpleEntity. This is a small compound
- SUMO-K102-CRABP2:atRA [cytosol]: symbol species_5634101; Reactome R-HSA-5634101; UniProt P29373 CRABP2; CHEBI:15367; Reactome R-MMU-5634101; Reactome R-RNO-5634101; Reactome R-CFA-5634101; Reactome R-BTA-5634101; Reactome R-SSC-5634101. Derived from a Reactome Complex. Here is Reactomes nested structure for this complex: (P29373, 15367). Reactome uses a nested structure for complexes, which cannot be fully represented in SBML Level 3 Version 1 core
- 9cRAL [cytosol]: symbol species_5362565; CHEBI:78273; Reactome R-ALL-5362565. Derived from a Reactome SimpleEntity. This is a small compound
- NADPH [mitochondrial intermembrane space]: symbol species_5623644; CHEBI:16474; Reactome R-ALL-5623644. Derived from a Reactome SimpleEntity. This is a small compound
- acitretin [nucleoplasm]: symbol species_9009800; Reactome R-ALL-9009800. Derived from a Reactome ChemicalDrug. A drug
- 9cRA [cytosol]: symbol species_5362520; CHEBI:50648; Reactome R-ALL-5362520. Derived from a Reactome SimpleEntity. This is a small compound
- RDH5, RDH11 [endoplasmic reticulum membrane]: symbol species_5621635; Reactome R-HSA-5621635; UniProt Q92781 RDH5; UniProt Q8TC12 RDH11; Reactome R-MMU-5621635; Reactome R-RNO-975645; Reactome R-CFA-74825; Reactome R-BTA-5621635; Reactome R-SSC-5621635. Derived from a Reactome DefinedSet. This is a list of alternative entities, any of which can perform the given function
- NADP+ [cytosol]: symbol species_29366; CHEBI:58349; Reactome R-ALL-29366. Derived from a Reactome SimpleEntity. This is a small compound
- atRAL [mitochondrial intermembrane space]: symbol species_5623648; CHEBI:17898; Reactome R-ALL-5623648. Derived from a Reactome SimpleEntity. This is a small compound
- RDH11,14,DHRS3,DHRS4 [endoplasmic reticulum membrane]: symbol species_5419219; Reactome R-HSA-5419219; UniProt Q9HBH5 RDH14; UniProt Q9BTZ2 DHRS4; UniProt O75911 DHRS3; UniProt Q8TC12 RDH11; Reactome R-MMU-5419219; Reactome R-RNO-5419219; Reactome R-CFA-5419219. Derived from a Reactome DefinedSet. This is a list of alternative entities, any of which can perform the given function
- SUMO-K102-CRABP2 [nucleoplasm]: symbol species_5334813; UniProt P29373 CRABP2; Reactome R-HSA-5334813; Reactome R-MMU-5334813; Reactome R-RNO-5334813; Reactome R-CFA-5334813; Reactome R-BTA-5334813; Reactome R-SSC-5334813; Reactome R-DRE-5334813. Derived from a Reactome EntityWithAccessionedSequence. This is a protein
- RXRA:PPARD:atRA:FABP5 [nucleoplasm]: symbol species_5422940; Reactome R-HSA-5422940; UniProt Q03181 PPARD; UniProt P19793 RXRA; UniProt Q01469 FABP5; CHEBI:15367; Reactome R-MMU-5422940; Reactome R-RNO-5422940; Reactome R-CFA-5422940. Derived from a Reactome Complex. Here is Reactomes nested structure for this complex: (Q03181, P19793, Q01469, 15367). Reactome uses a nested structure for complexes, which cannot be fully represented in SBML Level 3 Version 1 core
- p-lipo-PDH [mitochondrial matrix]: symbol species_210342; Reactome R-HSA-210342; UniProt P10515 DLAT; UniProt P11177 PDHB; UniProt P29803 PDHA2; CHEBI:29103; CHEBI:57692; UniProt P09622 DLD; CHEBI:18420. Derived from a Reactome Complex. Here is Reactomes nested structure for this complex: (60xP10515, 44xP11177, 44xP29803, 44x29103, 12x57692, 12xP09622, 44x18420, 12xO00330, 46x58937, 44xP08559). Reactome uses a nested structure for complexes, which cannot be fully represented in SBML Level 3 Version 1 core
- ALDH8A1 [cytosol]: symbol species_5696100; UniProt Q9H2A2 ALDH8A1; Reactome R-HSA-5696100; Reactome R-MMU-5696100; Reactome R-RNO-5696100; Reactome R-CFA-5696100; Reactome R-BTA-5696100; Reactome R-SSC-5696100; Reactome R-DRE-5696100. Derived from a Reactome EntityWithAccessionedSequence. This is a protein
- NADH [mitochondrial matrix]: symbol species_29362; CHEBI:57945; Reactome R-ALL-29362. Derived from a Reactome SimpleEntity. This is a small compound
- RDH13 [mitochondrial inner membrane]: symbol species_2980995; UniProt Q8NBN7 RDH13; Reactome R-HSA-2980995; Reactome R-MMU-2980995; Reactome R-RNO-2980995; Reactome R-CFA-2980995; Reactome R-BTA-2980995; Reactome R-SSC-2980995; Reactome R-XTR-2980995. Derived from a Reactome EntityWithAccessionedSequence. This is a protein
- DCA:PDK2 [mitochondrial matrix]: symbol species_9011531; Reactome R-HSA-9011531; UniProt Q15119 PDK2; Reactome R-MMU-9011531; Reactome R-RNO-9011531; Reactome R-CFA-9011531; Reactome R-BTA-9011531; Reactome R-SSC-9011531; Reactome R-DRE-9011531. Derived from a Reactome Complex. Here is Reactomes nested structure for this complex: (Q15119, 4518). Reactome uses a nested structure for complexes, which cannot be fully represented in SBML Level 3 Version 1 core
- 4OH-9cRA [cytosol]: symbol species_5362524; CHEBI:63802; Reactome R-ALL-5362524. Derived from a Reactome SimpleEntity. This is a small compound
- NADH [cytosol]: symbol species_73473; CHEBI:57945; Reactome R-ALL-73473. Derived from a Reactome SimpleEntity. This is a small compound
- PYR [mitochondrial matrix]: symbol species_113557; CHEBI:15361; Reactome R-ALL-113557. Derived from a Reactome SimpleEntity. This is a small compound
- FABP5 [nucleoplasm]: symbol species_5622122; UniProt Q01469 FABP5; Reactome R-HSA-5622122; Reactome R-MMU-5622122; Reactome R-RNO-5622122; Reactome R-CFA-5622122; Reactome R-BTA-5622122; Reactome R-SSC-5622122; Reactome R-XTR-5622122. Derived from a Reactome EntityWithAccessionedSequence. This is a protein